Disease: Erythema nodosum leprosum
KEGG disease H01473
Category: Bacterial infectious disease

Reactional states of leprosy are expressions of immunological disturbance and are generally divided into two variants: type 1 (Jopling's type I or reversal reaction) and type 2 (Jopling's type II reaction). Erythema Nodosum Leprosum (ENL), the main symptom of a type-2 reaction in leprosy, is caused by a humoral immune response to Mycobacterium leprae. Patients with ENL become acutely sick with fever, malaise, and crops of painful erythematous nodules. Inflammation often affects other systems causing iritis, neuritis, myositis, lymphadenitis, arthritis, dactylitis, and orchitis.

[Pathogens]
  Mycobacterium leprae

[Drugs]
  Thalidomide

[Classification]
  Human diseases in ICD-11 classification > 01 Certain infectious or parasitic diseases > Mycobacterial diseases > 1B20  Leprosy
  Human diseases in ICD-11 classification > 14 Diseases of the skin > Inflammatory dermatoses > Inflammatory erythemas and other reactive inflammatory dermatoses > EB31  Erythema nodosum
  Genome-based classification of infectious diseases > Bacterial infections > Infections caused by actinobacteria

[Comment]
  See also H00344 Leprosy.

[Cross-references]
  ICD-11: 1B20.21 EB31
  MeSH: D004893

[References]
  Pocaterra L et al. Clinical course of erythema nodosum leprosum: an 11-year cohort study in Hyderabad, India. Am J Trop Med Hyg 74:868-79 (2006) doi:10.4269/ajtmh.2006.74.868
  Voorend CG and Post EB. A systematic review on the epidemiological data of erythema nodosum leprosum, a type 2 leprosy reaction. PLoS Negl Trop Dis 7:e2440 (2013) doi:10.1371/journal.pntd.0002440
  Travassos AR et al. Erythema nodosum leprosum associated with minocycline. Acta Dermatovenerol Alp Pannonica Adriat 21:39-41 (2012) doi:10.2478/v10162-012-0011-6
